4-hydroxy-2',3',4'-5'-tetrachlorobiphenyl
Homo sapiens, Comparative Toxicogenomics Database, MeSH C427824

4-hydroxy-2',3',4'-5'-tetrachlorobiphenyl analog results in increased activity of protein:
- NR1I3 (PMID 26231822)

4-hydroxy-2',3',4'-5'-tetrachlorobiphenyl results in increased activity of protein:
- NR1I3 (PMID 26231822)

4-hydroxy-2',3',4'-5'-tetrachlorobiphenyl binds to protein:
- SHBG (PMID 25349334)

Interactions in context:
- 4-hydroxy-2',3',4'-5'-tetrachlorobiphenyl inhibits the reaction [Progesterone binds to PGR protein] (PMID 9144411)
- [Progesterone co-treated with 4-hydroxy-2',3',4'-5'-tetrachlorobiphenyl] results in decreased expression of PGR mRNA (PMID 9144411)
